Curated chemical-gene interactions, Comparative Toxicogenomics Database
Organism: Tetronarce californica

Interactions in context:
- the compound inhibits the reaction [Bungarotoxins binds to [CHRNA1 protein binds to CHRNB1 protein binds to CHRND protein binds to CHRNG protein]] (PMID 9336329)

Compound: Nicotine (MeSH D009538)
